Pathway analysis as it relates to EGF signaling in HESC
PreImplantation factor (PIF*) promotes embryotrophic and neuroprotective decidual genes: effect negated by epidermal growth factor. Christina M Duzyj, et al. J Neurodev Disord. 2014;6(1):36-36. PMC4470351, F1
